MNXR173093: cellobiose glucohydrolase

Reaction: 2 alpha-D-glucose = alpha-cellobiose + H2O
Mass and charge balanced.
Compounds:
- alpha-D-glucose (MNXM1105027; chebi:17925), C6H12O6, charge 0, SMILES OC[C@H]1O[C@H](O)[C@H](O)[C@@H](O)[C@@H]1O
- alpha-cellobiose (MNXM726889; chebi:28676), C12H22O11, charge 0, SMILES OC[C@H]1O[C@@H](O[C@H]2[C@H](O)[C@@H](O)[C@@H](O)O[C@@H]2CO)[C@H](O)[C@@H](O)[C@@H]1O
- H2O (WATER; mnx:WATER), H2O, charge 0, SMILES [H]O[H]
EC numbers: 3.2.1.21 (beta-glucosidase)

The same reaction in each source database:
- ModelSEED rxn15033 (cellobiose glucohydrolase; R00306): H2O + alpha-Cellobiose = 2 alpha-D-Glucose
